An enzyme

This enzyme is Transferred to 1.21.3.2.
EC 1.1.3.26
Class: Oxidoreductases > Acting on the CH-OH group of donors > With oxygen as acceptor

## Comment
Transferred entry: columbamine oxidase. Now EC 1.21.3.2, columbamine oxidase

## History
EC 1.1.3.26 created 1989, deleted 2002
